MNXR183685: reaction in the MetaNetX namespace

Reaction: G-5-prime-PP-5-prime-DNA + H2O = GMP + 2 H(+) + 5-Phospho-terminated-DNAs
Mass and charge balanced.
EC numbers: 3.1.11.8 (Transferred entry: 3.6.1.70)

The same reaction in each source database:
- ModelSEED rxn40817: H2O + G-5-prime-PP-5-prime-DNA = 2 H+ + GMP + 5-Phospho-terminated-DNAs
